Organism: Homo sapiens
Source: UniProt tissue, tissue

Members (2):
IGF2BP1, IGF2BP3

Category: Gonocytes of testis